MNXR171276: geranylgeranyl-diphosphate diphosphate-lyase (cyclizing, isoelisabethatriene-forming)

Reaction: diphosphate + isoelisabethatriene = (2E,6E,10E)-geranylgeranyl diphosphate
Mass and charge balanced.
Compounds:
- diphosphate (MNXM11; chebi:33019), HO7P2, charge -3, SMILES [H]OP(=O)([O-])OP(=O)([O-])[O-]
- isoelisabethatriene (MNXM746762; chebi:142543), C20H32, charge 0, SMILES CC(C)=CCC[C@@H](C)[C@@H]1CC[C@@H](C)C2=C1C=C(C)CC2
- (2E,6E,10E)-geranylgeranyl diphosphate (MNXM728266; chebi:58756), C20H33O7P2, charge -3, SMILES CC(C)=CCC/C(C)=C/CC/C(C)=C/CC/C(C)=C/COP(=O)([O-])OP(=O)([O-])[O-]
EC numbers: 4.2.3.203 (isoelisabethatriene synthase)

The same reaction in each source database:
- KEGG R12365 (geranylgeranyl-diphosphate diphosphate-lyase (cyclizing, isoelisabethatriene-forming)): Geranylgeranyl diphosphate <=> Isoelisabethatriene + Diphosphate
- MetaCyc RXN-20048: geranylgeranyl diphosphate => isoelisabethatriene + diphosphate
- Rhea 59236: (2E,6E,10E)-geranylgeranyl diphosphate = isoelisabethatriene + diphosphate
